Cofactor and Prosthetic Group Biosynthesis in Escherichia coli str. K-12 substr. MG1655 (part 1 of 2)
Subsystem of Ecoli-GEM, a genome-scale metabolic model of Escherichia coli str. K-12 substr. MG1655. It holds 220 reactions and 183 genes.

- 4-aminobenzoyl-glutamate + H2O <=> 4-Aminobenzoate + L-Glutamate in the cytosol. P-aminobenzoyl-glutamate hydrolase, encoded by abgB and abgA.
- 4-Aminobenzoate + 6-hydroxymethyl-dihydropterin pyrophosphate => Dihydropteroate + Diphosphate in the cytosol. Dihydropteroate synthase (EC 2.5.1.15), encoded by folP.
- ATP + Dihydropteroate + L-Glutamate => ADP + 7,8-Dihydrofolate + H+ + Phosphate in the cytosol. Dihydrofolate synthase (EC 6.3.2.12, 6.3.2.17), encoded by folC.
- 7,8-Dihydrofolate + H+ + Nicotinamide adenine dinucleotide phosphate - reduced <=> Nicotinamide adenine dinucleotide phosphate + 5,6,7,8-Tetrahydrofolate in the cytosol. Dihydrofolate reductase (EC 1.5.1.3), encoded by folM or folA.
- ATP + L-Cysteine + L-Glutamate => ADP + Gamma-L-Glutamyl-L-cysteine + H+ + Phosphate in the cytosol. Gamma-glutamylcysteine synthetase (EC 6.3.2.2), encoded by gshA.
- ATP + Gamma-L-Glutamyl-L-cysteine + Glycine => ADP + Reduced glutathione + H+ + Phosphate in the cytosol. Glutathione synthetase (EC 6.3.2.3), encoded by gshB.
- Formaldehyde + Reduced glutathione <=> Hydroxymethylglutathione in the cytosol. Formaldehyde glutathione ligase (spontaneous) (EC 4.4.1.22), spontaneous (no gene).
- Hydroxymethylglutathione + Nicotinamide adenine dinucleotide <=> S-Formylglutathione + H+ + Nicotinamide adenine dinucleotide - reduced in the cytosol. Formaldehyde dehydrogenase (EC 1.1.1.284), encoded by frmA.
- S-Formylglutathione + H2O => Formate + Reduced glutathione + H+ in the cytosol. S-Formylglutathione hydralase (EC 3.1.2.12), encoded by yeiG or frmB.
- Oxidized glutathione + H+ + Nicotinamide adenine dinucleotide phosphate - reduced <=> 2 Reduced glutathione + Nicotinamide adenine dinucleotide phosphate in the cytosol. Glutathione oxidoreductase (EC 1.8.1.7), encoded by gor.
- L-Glutamate + 2-Oxo-3-hydroxy-4-phosphobutanoate <=> 2-Oxoglutarate + O-Phospho-4-hydroxy-L-threonine in the cytosol. O-Phospho-4-hydroxy-L-threonine:2-oxoglutarate aminotransferase (EC 2.6.1.52), encoded by serC.
- 2-Oxoglutarate + H+ + Isochorismate => 2-succinyl-5-enolpyruvyl-6-hydroxy-3-cyclohexene-1-carboxylate + CO2 in the cytosol. 2-succinyl-5-enolpyruvyl-6-hydroxy-3-cyclohexene-1-carboxylate synthase (EC 2.2.1.9), encoded by menD.
- 2-succinyl-5-enolpyruvyl-6-hydroxy-3-cyclohexene-1-carboxylate => 2-Succinyl-6-hydroxy-2,4-cyclohexadiene-1-carboxylate + Pyruvate in the cytosol. 2-succinyl-6-hydroxy-2,4-cyclohexadiene 1-carboxylate synthase (EC 4.2.99.20), encoded by menH.
- 2-Succinyl-6-hydroxy-2,4-cyclohexadiene-1-carboxylate => H2O + O-Succinylbenzoate in the cytosol. O-succinylbenzoate-CoA synthase (EC 4.2.1.113), encoded by menC.
- ATP + Coenzyme A + O-Succinylbenzoate => AMP + Diphosphate + O-Succinylbenzoyl-CoA in the cytosol. O-succinylbenzoate-CoA ligase (EC 6.2.1.26), encoded by menE.
- H+ + O-Succinylbenzoyl-CoA => 1,4-dihydroxy-2-napthoyl-CoA + H2O in the cytosol. 1,4-dihydroxy-2-napthoyl-CoA synthase, encoded by menB.
- 1,4-dihydroxy-2-napthoyl-CoA + H2O => Coenzyme A + 1,4-Dihydroxy-2-naphthoate + H+ in the cytosol. 1,4-dihydroxy-2-napthoyl-CoA thioesterase, encoded by menI.
- 1,4-Dihydroxy-2-naphthoate + H+ + All-trans-Octaprenyl diphosphate => 2-Demethylmenaquinol 8 + CO2 + Diphosphate in the cytosol. 1,4-dihydroxy-2-naphthoate octaprenyltransferase (EC 2.5.1.74), encoded by menA.
- 2-Demethylmenaquinol 8 + S-Adenosyl-L-methionine => S-Adenosyl-L-homocysteine + H+ + Menaquinol 8 in the cytosol. S-adenosylmethione:2-demthylmenaquinole methyltransferase (menaquinone 8) (EC 2.1.1.163), encoded by ubiE.
- Glyceraldehyde 3-phosphate + H+ + Pyruvate => CO2 + 1-deoxy-D-xylulose 5-phosphate in the cytosol. 1-deoxy-D-xylulose 5-phosphate synthase (EC 2.2.1.7), encoded by dxs.
- 1-deoxy-D-xylulose 5-phosphate + H+ + Nicotinamide adenine dinucleotide phosphate - reduced => 2-C-methyl-D-erythritol 4-phosphate + Nicotinamide adenine dinucleotide phosphate in the cytosol. 1-deoxy-D-xylulose reductoisomerase (EC 1.1.1.267), encoded by dxr.
- 2-C-methyl-D-erythritol 4-phosphate + CTP + H+ => 4-(cytidine 5'-diphospho)-2-C-methyl-D-erythritol + Diphosphate in the cytosol. 2-C-methyl-D-erythritol 4-phosphate cytidylyltransferase (EC 2.7.7.60), encoded by ispD.
- 4-(cytidine 5'-diphospho)-2-C-methyl-D-erythritol + ATP => 2-phospho-4-(cytidine 5'-diphospho)-2-C-methyl-D-erythritol + ADP + H+ in the cytosol. 4-(cytidine 5'-diphospho)-2-C-methyl-D-erythritol kinase (EC 2.7.1.148), encoded by ispE.
- 2-phospho-4-(cytidine 5'-diphospho)-2-C-methyl-D-erythritol => 2-C-methyl-D-erythritol 2,4-cyclodiphosphate + CMP in the cytosol. 2-C-methyl-D-erythritol 2,4-cyclodiphosphate synthase (EC 4.6.1.12), encoded by ispF.
- 2-C-methyl-D-erythritol 2,4-cyclodiphosphate + 2 Flavodoxin reduced + H+ => 2 Flavodoxin semi oxidized + 1-hydroxy-2-methyl-2-(E)-butenyl 4-diphosphate + H2O in the cytosol. 2C-methyl-D-erythritol 2,4 cyclodiphosphate dehydratase, encoded by (ispG and fldB) or (ispG and fldA).
- 1-hydroxy-2-methyl-2-(E)-butenyl 4-diphosphate + H+ + Nicotinamide adenine dinucleotide - reduced => Dimethylallyl diphosphate + H2O + Nicotinamide adenine dinucleotide in the cytosol. 1-hydroxy-2-methyl-2-(E)-butenyl 4-diphosphate reductase (dmpp) (EC 1.17.1.2), encoded by ispH.
- Dimethylallyl diphosphate + Isopentenyl diphosphate => Geranyl diphosphate + Diphosphate in the cytosol. Dimethylallyltranstransferase (EC 2.5.1.1), encoded by ispA.
- Geranyl diphosphate + Isopentenyl diphosphate => Farnesyl diphosphate + Diphosphate in the cytosol. Geranyltranstransferase (EC 2.5.1.10), encoded by ispA.
- Farnesyl diphosphate + H2O + Protoheme => Heme O + Diphosphate in the cytosol. Heme O synthase (EC 2.5.1.-), encoded by cyoE.
- Farnesyl diphosphate + 5 Isopentenyl diphosphate => All-trans-Octaprenyl diphosphate + 5 Diphosphate in the cytosol. Octaprenyl pyrophosphate synthase (EC 2.5.1.90), encoded by ispB.
- 4-Hydroxybenzoate + All-trans-Octaprenyl diphosphate => 3-Octaprenyl-4-hydroxybenzoate + Diphosphate in the cytosol. Hydroxybenzoate octaprenyltransferase (EC 2.5.1.39), encoded by ubiA.
- 3-Octaprenyl-4-hydroxybenzoate + H+ => 2-Octaprenylphenol + CO2 in the cytosol. Octaprenyl-hydroxybenzoate decarboxylase (EC 4.1.1.98), encoded by ubiD.
- 2-Octaprenylphenol + 2 ATP + 3 H2O + Nicotinamide adenine dinucleotide => 2-Octaprenyl-6-hydroxyphenol + 2 ADP + 3 H+ + Nicotinamide adenine dinucleotide - reduced + 2 Phosphate in the cytosol. 2-Octaprenylphenol hydroxylase (anaerobic), no gene assigned.
- 2-Octaprenyl-6-hydroxyphenol + S-Adenosyl-L-methionine => 2-Octaprenyl-6-methoxyphenol + S-Adenosyl-L-homocysteine + H+ in the cytosol. 2-octaprenyl-6-hydroxyphenol methylase (EC 2.1.1.222), encoded by ubiG.
- 2-Octaprenyl-6-methoxyphenol + H+ + Nicotinamide adenine dinucleotide phosphate - reduced + O2 => 2-Octaprenyl-6-methoxy-1,4-benzoquinol + H2O + Nicotinamide adenine dinucleotide phosphate in the cytosol. 2-octaprenyl-6-methoxyphenol hydroxylase (NADPH), encoded by ubiH.
- 2-Octaprenyl-6-methoxy-1,4-benzoquinol + S-Adenosyl-L-methionine => 2-Octaprenyl-3-methyl-6-methoxy- 1,4-benzoquinol + S-Adenosyl-L-homocysteine + H+ in the cytosol. 2-Octaprenyl-6-methoxy-benzoquinol methylase (EC 2.1.1.201), encoded by ubiE.
- 2-Octaprenyl-3-methyl-6-methoxy- 1,4-benzoquinol + 2 ATP + 3 H2O + Nicotinamide adenine dinucleotide => 2-Octaprenyl-3-methyl-5-hydroxy-6-methoxy-1,4-benzoquinol + 2 ADP + 3 H+ + Nicotinamide adenine dinucleotide - reduced + 2 Phosphate in the cytosol. 2-Octaprenyl-3-methyl-6-methoxy-1,4-benzoquinol hydroxylase (anaerobic), no gene assigned.
- 2-Octaprenyl-3-methyl-5-hydroxy-6-methoxy-1,4-benzoquinol + S-Adenosyl-L-methionine => S-Adenosyl-L-homocysteine + H+ + Ubiquinol-8 in the cytosol. 3-Dimethylubiquinonol 3-methyltransferase (EC 2.1.1.64), encoded by ubiG.
- 2-Octaprenyl-3-methyl-6-methoxy- 1,4-benzoquinol + H+ + Nicotinamide adenine dinucleotide phosphate - reduced + O2 => 2-Octaprenyl-3-methyl-5-hydroxy-6-methoxy-1,4-benzoquinol + H2O + Nicotinamide adenine dinucleotide phosphate in the cytosol. 2-Octaprenyl-3-methyl-6-methoxy-1,4-benzoquinol hydroxylase (NADPHl), encoded by ubiF.
- 2-Octaprenylphenol + H+ + Nicotinamide adenine dinucleotide phosphate - reduced + O2 => 2-Octaprenyl-6-hydroxyphenol + H2O + Nicotinamide adenine dinucleotide phosphate in the cytosol. 2-Octaprenylphenol hydroxylase (NADPH), encoded by ubiI.
- Farnesyl diphosphate + 8 Isopentenyl diphosphate => 8 Diphosphate + Undecaprenyl diphosphate in the cytosol. Undecaprenyl diphosphate synthase (EC 2.5.1.31), encoded by ispU.
- Isopentenyl diphosphate <=> Dimethylallyl diphosphate in the cytosol. Isopentenyl-diphosphate D-isomerase (EC 5.3.3.2), encoded by idi.
- 1-hydroxy-2-methyl-2-(E)-butenyl 4-diphosphate + H+ + Nicotinamide adenine dinucleotide - reduced => H2O + Isopentenyl diphosphate + Nicotinamide adenine dinucleotide in the cytosol. 1-hydroxy-2-methyl-2-(E)-butenyl 4-diphosphate reductase (ipdp) (EC 1.17.1.2), encoded by ispH.
- 1-deoxy-D-xylulose 5-phosphate + Nicotinamide adenine dinucleotide + O-Phospho-4-hydroxy-L-threonine => CO2 + 2 H2O + H+ + Nicotinamide adenine dinucleotide - reduced + Pyridoxine 5'-phosphate + Phosphate in the cytosol. Pyridoxine 5'-phosphate synthase, encoded by pdxJ and pdxA.
- Nicotinamide adenine dinucleotide + Pyridoxine 5'-phosphate => H+ + Nicotinamide adenine dinucleotide - reduced + Pyridoxal 5'-phosphate in the cytosol. Pyridoxine 5'-phosphate oxidase (anaerboic, no gene assigned.
- D-Alanine + Pyridoxal 5'-phosphate => Pyridoxamine 5'-phosphate + Pyruvate in the cytosol. D-alanine transaminase, encoded by glyA or ltaE.
- H2O + Pyridoxamine 5'-phosphate => Phosphate + Pyridoxamine in the cytosol. Hypothetical enyme (EC 3.1.3.74), no gene assigned.
- ATP + Pyridoxamine => ADP + H+ + Pyridoxamine 5'-phosphate in the cytosol. Pyridoxamine kinase (EC 2.7.1.35), encoded by pdxK.
- H2O + O2 + Pyridoxamine 5'-phosphate => Hydrogen peroxide + Ammonium + Pyridoxal 5'-phosphate in the cytosol. Pyridoxamine 5'-phosphate oxidase (EC 1.4.3.5), encoded by pdxH.
- L-Alanine + Pyridoxal 5'-phosphate => Pyridoxamine 5'-phosphate + Pyruvate in the cytosol. Alanine transaminase, encoded by ltaE or glyA.
- H2O + Pyridoxal 5'-phosphate => Phosphate + Pyridoxal in the cytosol. Pyridoxal 5-phosphate phosphatase (EC 3.1.3.74), encoded by cof or yigL or ybhA or umpH.
- ATP + Pyridoxal => ADP + H+ + Pyridoxal 5'-phosphate in the cytosol. Pyridoxal kinase (EC 2.7.1.35), encoded by pdxK or pdxY.
- O2 + Pyridoxine 5'-phosphate => Hydrogen peroxide + Pyridoxal 5'-phosphate in the cytosol. Pyridoxine 5'-phosphate oxidase (EC 1.4.3.5), encoded by pdxH.
- H2O + Pyridoxine 5'-phosphate => Phosphate + Pyridoxine in the cytosol. Pyridoxine 5-phosphate phosphatase (EC 3.1.3.74), encoded by ybhA.
- ATP + Pyridoxine => ADP + H+ + Pyridoxine 5'-phosphate in the cytosol. Pyridoxine kinase (EC 2.7.1.35), encoded by pdxK.
- ATP + Dehydroglycine + 1-deoxy-D-xylulose 5-phosphate + H+ + IscS with bound sulfur + Nicotinamide adenine dinucleotide phosphate - reduced => 4-Methyl-5-(2-phosphoethyl)-thiazole + AMP + CO2 + 2 H2O + IscS sulfur acceptor protein + Nicotinamide adenine dinucleotide phosphate + Diphosphate in the cytosol. Thiazole phosphate synthesis, encoded by thiF and thiH and thiI and iscS and thiS and thiG.
- 2-Methyl-4-amino-5-hydroxymethylpyrimidine diphosphate + 4-Methyl-5-(2-phosphoethyl)-thiazole + H+ => Diphosphate + Thiamin monophosphate in the cytosol. Thiamine-phosphate diphosphorylase (EC 2.5.1.3), encoded by thiE.
- ATP + Thiamin monophosphate => ADP + Thiamine diphosphate in the cytosol. Thiamine-phosphate kinase (EC 2.7.4.16), encoded by thiL.
- H2O + Thiamine diphosphate => H+ + Phosphate + Thiamin monophosphate in the cytosol. Thiamin pyrophosphatase (EC 3.6.1.-, 3.6.1.15), encoded by nudJ.
- ADP + H+ + Thiamine diphosphate => Adenosine thiamine triphosphate + Phosphate in the cytosol. ThDP adenylyl transferase (EC 2.7.7), no gene assigned.
- L-Cysteine + IscS sulfur acceptor protein => L-Alanine + IscS with bound sulfur in the cytosol. ISC Cysteine desulfuration, encoded by iscS.
- L-Alanine + Pimeloyl-[acyl-carrier protein] => 8-Amino-7-oxononanoate + Acyl carrier protein + CO2 in the cytosol. 8-amino-7-oxononanoate synthase (EC 2.3.1.47), encoded by bioF.
- 8-Amino-7-oxononanoate + S-Adenosyl-L-methionine <=> S-Adenosyl-4-methylthio-2-oxobutanoate + 7,8-Diaminononanoate in the cytosol. Adenosylmethionine-8-amino-7-oxononanoate transaminase (EC 2.6.1.62), encoded by bioA.
- ATP + CO2 + 7,8-Diaminononanoate => ADP + Dethiobiotin + 3 H+ + Phosphate in the cytosol. Dethiobiotin synthase (EC 6.3.3.3), encoded by bioD.
- [2Fe-2S] iron-sulfur cluster + S-Adenosyl-L-methionine + Dethiobiotin => [2Fe-1S] desulfurated iron-sulfur cluster + Biotin + 5'-Deoxyadenosine + H+ + L-Methionine in the cytosol. Biotin synthase, encoded by bioB.
- [2Fe-1S] desulfurated iron-sulfur cluster + IscS with bound sulfur + IscU scaffold protein => 4 H+ + IscS sulfur acceptor protein + IscU with bound [2Fe-2S] cluster in the cytosol. ISC [2Fe-2S] regeneration, encoded by iscU and iscS.
- Flavin adenine dinucleotide reduced + 2 Fe2+ + 2 IscS with bound sulfur + IscU with bound [2Fe-2S] cluster => Flavin adenine dinucleotide oxidized + 6 H+ + 2 IscS sulfur acceptor protein + IscU with two bound [2Fe-2S] clusters in the cytosol. ISC [2Fe-2S] Synthesis II, encoded by iscS and iscU.
- Flavin adenine dinucleotide reduced + 2 H+ + IscU with two bound [2Fe-2S] clusters => Flavin adenine dinucleotide oxidized + IscU with bound [4Fe-4S] cluster in the cytosol. ISC [4Fe-4S] Reduction, encoded by iscU.
- 4 H+ + IscU with bound [4Fe-4S] cluster => [4Fe-4S] iron-sulfur cluster + IscU scaffold protein in the cytosol. ISC [4Fe-4S] Transfer, encoded by iscU and iscA.
- 2 [4Fe-4S] iron-sulfur cluster + Hydrogen peroxide + 2 H+ => 2 [3Fe-4S] damaged iron-sulfur cluster + 2 Iron (Fe3+) + 2 H2O in the cytosol. Iron-sulfur cluster damage (peroxide, spontaneous), spontaneous (no gene).
- [3Fe-4S] damaged iron-sulfur cluster + Fe2+ => [4Fe-4S] iron-sulfur cluster in the cytosol. Iron-sulfur cluster repair, encoded by ytfE.
- 2 [4Fe-4S] iron-sulfur cluster + 2 H+ + 2 Nitric oxide => 2 [3Fe-4S] damaged iron-sulfur cluster + 2 Iron (Fe3+) + H2O + Nitrous oxide in the cytosol. Iron-sulfur cluster damage (nitrous oxide, spontaneous), spontaneous (no gene).
- Flavin adenine dinucleotide reduced + 2 Iron (Fe3+) => Flavin adenine dinucleotide oxidized + 2 Fe2+ + 2 H+ in the cytosol. Fe(III) reduction, encoded by fre.
- Fe2+ + Protoporphyrin => 2 H+ + Protoheme in the cytosol. Ferrochelatase (EC 4.99.1.1), encoded by hemH or yfeX or efeB.
- Flavin adenine dinucleotide reduced + 2 Fe2+ + 2 IscS with bound sulfur + IscU scaffold protein => Flavin adenine dinucleotide oxidized + 6 H+ + 2 IscS sulfur acceptor protein + IscU with bound [2Fe-2S] cluster in the cytosol. ISC [2Fe-2S] Synthesis, encoded by iscS and iscU.
- 4 H+ + IscU with bound [2Fe-2S] cluster => [2Fe-2S] iron-sulfur cluster + IscU scaffold protein in the cytosol. ISC [2Fe-2S] Transfer, encoded by iscU and iscA.
- ATP + Flavin adenine dinucleotide reduced + 2 Fe2+ + H2O + SufBCD scaffold complex + 2 SufSE with bound sulfur => ADP + Flavin adenine dinucleotide oxidized + 7 H+ + Phosphate + SufBCD with bound [2Fe-2S] cluster + 2 SufSE sulfur acceptor complex in the cytosol. SUF [2Fe-2S] Synthesis, encoded by sufS and sufB and sufD and sufC and sufE.
- ATP + Flavin adenine dinucleotide reduced + 2 Fe2+ + H2O + SufBCD with bound [2Fe-2S] cluster + 2 SufSE with bound sulfur => ADP + Flavin adenine dinucleotide oxidized + 7 H+ + Phosphate + SufBCD with two bound [2Fe-2S] clusters + 2 SufSE sulfur acceptor complex in the cytosol. SUF [2Fe-2S] Synthesis II, encoded by sufS and sufB and sufD and sufC and sufE.
- Flavin adenine dinucleotide reduced + 2 H+ + SufBCD with two bound [2Fe-2S] clusters => Flavin adenine dinucleotide oxidized + SufBCD with bound [4Fe-4S] cluster in the cytosol. SUF [4Fe-4S] Reduction, encoded by sufC and sufD and sufB.
- 4 H+ + SufBCD with bound [4Fe-4S] cluster => [4Fe-4S] iron-sulfur cluster + SufBCD scaffold complex in the cytosol. SUF [4Fe-4S] Transfer, encoded by sufC and sufD and sufA and sufB.
- [4Fe-4S] iron-sulfur cluster + 2 S-Adenosyl-L-methionine + H+ + Nicotinamide adenine dinucleotide + Octanoate (protein bound) => [2Fe-2S] iron-sulfur cluster + 2 5'-Deoxyadenosine + 2 Fe2+ + Lipoate (protein bound) + 2 L-Methionine + Nicotinamide adenine dinucleotide - reduced in the cytosol. Lipoate synthase, encoded by lipA.
- 5'-Deoxyadenosine + H2O => 5'-deoxyribose + Adenine in the cytosol. 5'-deoxyadenosine nuclosidase, encoded by mtn.
- Fe2+ + Sirohydrochlorin => 3 H+ + Siroheme in the cytosol. Sirohydrochlorin ferrochelatase (EC 4.99.1.4), encoded by cysG.
- [2Fe-1S] desulfurated iron-sulfur cluster + ATP + H2O + SufBCD scaffold complex + SufSE with bound sulfur => ADP + 5 H+ + Phosphate + SufBCD with bound [2Fe-2S] cluster + SufSE sulfur acceptor complex in the cytosol. SUF [2Fe-2S] regeneration, encoded by sufS and sufE and sufC and sufD and sufB.
- 4 H+ + SufBCD with bound [2Fe-2S] cluster => [2Fe-2S] iron-sulfur cluster + SufBCD scaffold complex in the cytosol. SUF [2Fe-2S] Transfer, encoded by sufC and sufD and sufA and sufB.
- L-Cysteine + SufSE sulfur acceptor complex => L-Alanine + SufSE with bound sulfur in the cytosol. SUF Cysteine desulfuration, encoded by sufS and sufE.
- IscS with bound sulfur + MoaD Protein with bound AMP + Nicotinamide adenine dinucleotide - reduced => AMP + IscS sulfur acceptor protein + MoaD Protein with thiocarboxylate + Nicotinamide adenine dinucleotide in the cytosol. MoaD sulfuration (nadh, assumed), encoded by moaD and iscS.
- Cyclic pyranopterin monophosphate + Copper + 2 MoaD Protein with thiocarboxylate => 5 H+ + 2 MoaD Protein with carboxylate + Molybdopterin in the cytosol. Molybdopterin synthase, encoded by moaE and moaD.
- ATP + H+ + MoaD Protein with carboxylate => MoaD Protein with bound AMP + Diphosphate in the cytosol. Molybdopterin synthase sulfurylase, encoded by moeB.
- ATP + H+ + Molybdopterin => Adenylated molybdopterin + Diphosphate in the cytosol. Molybdopterin adenylyltransferase (EC 2.7.7.75), encoded by mog.
- Molybdenum cofactor + Adenylated molybdopterin => AMP + Bis-molybdenum cofactor + Copper in the cytosol. Bis-molybdenum cofactor synthase, encoded by moeA.
- Bis-molybdenum cofactor + GTP + H+ => Bis-molybdopterin mono-guanine dinucleotide + Diphosphate in the cytosol. Bis-molybdopterin guanine dinucleotide synthase (single GDP), encoded by mobA.
- Bis-molybdopterin mono-guanine dinucleotide + GTP + H+ => Bis-molybdopterin guanine dinucleotide + Diphosphate in the cytosol. Bis-molybdopterin guanine dinucleotide synthase, encoded by mobA.
- Adenylated molybdopterin + Tungsten binding cofactor => AMP + Tungsten bispterin cofactor + Copper in the cytosol. Tungsten bispterin cofactor synthase, encoded by moeA.
- Tungsten bispterin cofactor + GTP + H+ => Tungsten bispterin cofactor mono-guanine dinucleotide + Diphosphate in the cytosol. Tungsten bispterin guanine dinucleotide synthase (single GDP), encoded by mobA.
- Tungsten bispterin cofactor mono-guanine dinucleotide + GTP + H+ => Tungsten bispterin cofactor guanine dinucleotide + Diphosphate in the cytosol. Tungsten bispterin guanine dinucleotide synthase, encoded by mobA.
- 2 H+ + Molybdate + Adenylated molybdopterin => AMP + Copper + H2O + Molybdenum cofactor in the cytosol. Molybdenum cofactor synthase, encoded by moeA.
- CTP + H+ + Molybdenum cofactor => Molybdopterin cytosine dinucleotide + Diphosphate in the cytosol. Molybdopterin cytidine dinucleotide synthase, encoded by mocA.
- GTP + H+ + Molybdenum cofactor => Molybdopterin guanine dinucleotide + Diphosphate in the cytosol. Molybdopterin guanine dinucleotide synthase, encoded by mobA.
- 2 H+ + Adenylated molybdopterin + Tungstate => AMP + Copper + H2O + Tungsten binding cofactor in the cytosol. Tungsten pterin cofactor synthase, encoded by moeA.
- FMN + H2O => Phosphate + Riboflavin in the periplasm. Acid phosphatase (FMN), encoded by phoA.
- Apoprotein + Coenzyme A => Acyl carrier protein + H+ + Adenosine 3',5'-bisphosphate in the cytosol. Acyl-carrier protein synthase (EC 2.7.8.7), encoded by acpS or acpT.
- Chorismate + L-Glutamine => 4-amino-4-deoxychorismate + L-Glutamate in the cytosol. 4-amino-4-deoxychorismate synthase (EC 2.6.1.85), encoded by pabB and pabA.
- 4-amino-4-deoxychorismate => 4-Aminobenzoate + H+ + Pyruvate in the cytosol. 4-aminobenzoate synthase (EC 4.1.3.38), encoded by pabC or ubiC.
- 5-amino-1-(5-phospho-D-ribosyl)imidazole + H2O + Nicotinamide adenine dinucleotide => 4-Amino-2-methyl-5-phosphomethylpyrimidine + 2 Formate + 3 H+ + Nicotinamide adenine dinucleotide - reduced in the cytosol. 4-amino-2-methyl-5-phosphomethylpyrimidine synthetase, encoded by thiC.